Phenindione
Homo sapiens, Comparative Toxicogenomics Database, MeSH D010630

Phenindione results in decreased activity of protein:
- VKORC1, VKORC1L1 (PMID 29581108)

Phenindione results in increased degradation of protein:
- TP53 (PMID 14634213)

Interactions in context:
- Phenindione inhibits the reaction [VKORC1 protein results in increased reduction of Vitamin K 1] (PMID 29581108)
- Phenindione inhibits the reaction [VKORC1L1 protein results in increased reduction of Vitamin K 1] (PMID 29581108)
